galactokinase (Galactokinase, galK, UniProt P0A6T3)

Organism: Escherichia coli K-12
EC: 2.7.1.6

Function:
Involved in galactokinase activity. ATP + D-galactose = ADP + alpha-D-galactose 1- phosphate.

Reactions catalysed:
D-Galactose + Adenosine triphosphate => Adenosine diphosphate + Hydrogen Ion + Galactose 1-phosphate